Organism: Homo sapiens

Regulation collected from pathway and interaction resources:
ATP6AP2 (Renin receptor) acts on [this gene product] [ACSN, HINT; PMID 11226259, 11274345, 12533515, 14704854, 14747478, 15265686, 15618519, 17127310, 17884187, 18000759, 18497258, 18851840, 18953287, 19020754, 19151919, 19565474, 19853559, 20006983, 20093472, 20215527, 21087212, 21380625, 21796133, 22017973, 7641885, 8655584, 26496610, 33065002, 35271311, 35672408, 35994636]
ATP6AP1 (V-type proton ATPase subunit S1) acts on [this gene product] [ACSN, HINT; PMID 11226259, 11274345, 12533515, 14704854, 14747478, 15265686, 15618519, 17127310, 17884187, 18000759, 18497258, 18851840, 18953287, 19020754, 19151919, 19565474, 19853559, 20006983, 20093472, 20215527, 21087212, 21380625, 21796133, 22017973, 7641885, 8655584, 33065002, 35271311, 35672408, 35994636]
GNAO1 (Guanine nucleotide-binding protein G(o) subunit alpha) acts on [this gene product] [ACSN, SPIKE; PMID 14704854, 14747478, 15265686, 16443747, 16547521, 16965538, 17127310, 17143292, 17430994, 17884187, 19020754, 19029934, 19072724, 19705439, 19718039, 20006983, 20093472, 20940130, 210606194, 21087212, 21602792, 21606194, 21640127, 21796133, 22007144, 22017973, 22433869, 7641885, 8655584, 16713569]
LRP6 (Low-density lipoprotein receptor-related protein 6) acts on [this gene product] [ACSN; PMID 14704854, 14747478, 15265686, 16443747, 16547521, 16965538, 17127310, 17143292, 17430994, 17884187, 19020754, 19029934, 19072724, 19705439, 19718039, 20006983, 20093472, 20940130, 210606194, 21087212, 21602792, 21606194, 21640127, 21796133, 22007144, 22017973, 22433869, 7641885, 8655584]
FZD8 (Frizzled-8) acts on [this gene product] [ACSN; PMID 11226259, 11274345, 12533515, 14704854, 14747478, 15265686, 15618519, 17127310, 17884187, 18000759, 18497258, 18851840, 18953287, 19020754, 19151919, 19565474, 19853559, 20006983, 20093472, 20215527, 21087212, 21380625, 21796133, 22017973, 7641885, 8655584]
WNT3A (Protein Wnt-3a) acts on [this gene product] [ACSN; PMID 11226259, 11274345, 12533515, 14704854, 14747478, 15265686, 15618519, 17127310, 17884187, 18000759, 18497258, 18851840, 18953287, 19020754, 19151919, 19565474, 19853559, 20006983, 20093472, 20215527, 21087212, 21380625, 21796133, 22017973, 7641885, 8655584]
AR (Androgen receptor) regulates transcription of [this gene product] [HTRIdb; PMID 20610535]
HIF1A (Hypoxia-inducible factor 1-alpha) regulates transcription of [this gene product] [HTRIdb; PMID 19828020]
Binding partners, no direction known: ATXN1 [HPRD, IntAct, SPIKE; PMID 16713569, 32814053]; TLX3 [HuRI, SPIKE; PMID 16713569]

Intercellular roles and location: intracellular, receptor

Target: ATP6V0D1
Identifier: P61421
Protein name: V-type proton ATPase subunit d 1